Reaction: 2-Oxoglutarate + Aromatic amino acid <-> L-Glutamate + Aromatic oxo acid (SABIO-RK)
KEGG Reaction: R03120